Pathway: 1-deoxy-D-xylulose 5-phosphate biosynthesis
Organism: Marinomonas sp. (strain MWYL1)

Class: Metabolic intermediate biosynthesis

Sub-pathway: 1-deoxy-D-xylulose 5-phosphate from D-glyceraldehyde 3-phosphate and pyruvate
Step 1 of 1: 1-deoxy-D-xylulose-5-phosphate synthase, gene dxs (Mmwyl1_1145), UniProt A6VUE5, EC 2.2.1.7
  D-glyceraldehyde 3-phosphate + pyruvate + H(+) = 1-deoxy-D-xylulose 5-phosphate + CO2 [RHEA:12605]
  Cofactors: Mg(2+), thiamine diphosphate
  Evidence for the pathway: by sequence model
